OptFlux repository model iLC915: Flavonoid biosynthesis
Organism: Komagataella phaffii GS115
2 reactions and 7 genes.

1. flavanone,2-oxoglutarate:oxygen oxidoreductase (3-hydroxylating)
   2-Oxoglutarate_C5H6O5 + Oxygen_O2 + Naringenin_C15H12O5 => Dihydrokaempferol_C15H12O6 + CO2_CO2 + Succinate_C4H6O4  (cytoplasm)
   Genes: PAS_chr3_0366

2. cis-3,4-leucopelargonidin:NADP+ 4-oxidoreductase
   Dihydrokaempferol_C15H12O6 + NADPH_C21H30N7O17P3 + H+_H => cis-3,4-Leucopelargonidin_C15H14O6 + NADP+_C21H29N7O17P3  (cytoplasm)
   Genes: ((((PAS_chr3_0014 or PAS_chr3_0446) or PAS_chr3_0447) or PAS_chr3_0448) or PAS_chr3_0449) or PAS_chr4_0336